Pathway figure: The RNAi pathway restricts viral replication
Paper: The Fly Way of Antiviral Resistance and Disease Tolerance. Jonathan Chow, et al. Adv Immunol. 2018;140:59-93. PMC6698369, F1
Possible Drosophila melanogaster genes, matched automatically to the figure's text: Dcr-2, r2d2, AGO2

Caption: The RNAi pathway restricts viral replication. Viral RNA is sensed by Dcr2, and a subset is reverse transcribed by endogenous retrotransposon reverse transcriptases into viral DNA. dsRNA is detected by Dcr2 and diced to a 21-nucleotide length so that one strand can be loaded into Ago2 for viral RNA silencing. Viral DNA and RNA and RISC can be transported out of infected cells to promote viral transcript silencing in a cell extrinsic manner.
